Protein: TRPC6 (transient receptor potential cation channel subfamily C member 6)
Organism: Homo sapiens
Source: PhosphoSitePlus regulatory sites
Protein type: Channel, cation; Membrane protein, integral; Membrane protein, multi-pass
UniProt: Q9Y210

Modified sites with a known effect (4):
- S14 phosphorylation: FGPRRGSsPRGAAGA | function: intracellular localization | note: plasma membrane expression | PMID 28877958
- T70 phosphorylation: RLAHRRQtVLREKGR | function: activity, inhibited | process: cell motility, inhibited | PMID 19961855; 23814119; 24740790
- S282 phosphorylation: NAYKGLAsPAYLSLS | domain TRP_2 | function: phosphorylation | process: signaling pathway regulation | note: increased ERK1 phosphorylation | PMID 23645677
- S322 phosphorylation: KNDYKKLsMQCKDFV | function: activity, inhibited | note: suppresses TRPC6 channel current, G-alpha agonist-induced NFAT activation and myocyte hypertrophic responses | PMID 19961855
